Ligand Affinity and Kinase Activity are Independent of Bacterial Chemotaxis Receptor Concentration: Insight into Signaling Mechanisms
Ligand Affinity and Kinase Activity are Independent of Bacterial Chemotaxis Receptor Concentration: Insight into Signaling Mechanisms. Fe C. Sferdean, et al. Biochemistry. ;51(35):6920-6931. PMC3611967, F1

The E. coli chemotaxis pathway depicted as a two state signaling system. Receptor/CheW/CheA complexes are shown in kinase-stimulating (green/magenta/green) and kinase-inhibiting (red/magenta/gray) states. The binding of attractant (filled triangles) inhibits the CheA kinase (gray A dimer) and stimulates the receptor methylation (black circles) via CheR (green R). Methylated receptors stimulate CheA (green A dimer). The two substrates of CheA, CheY (Y) and the methylesterase (B), are activated by phosphorylation (yellow). CheY-phosphate (green Y) propagates the tumble signal and CheB-phosphate (red B) provides negative feedback by demethylating (and deactivating) receptors. CheB dephosphorylates spontaneously. CheZ (blue Z dimer) dephosphorylates CheY-phosphate. Two features not represented in the figure are the packing of receptor dimers into hexagonal arrays with CheA and CheW, and the unknown receptor:CheA:CheW stoichiometry.
